XMP biosynthesis via salvage pathway in Acinetobacter baumannii (strain ACICU)

Class: Purine metabolism

Sub-pathway: XMP from xanthine
Step 1 of 1: Xanthine phosphoribosyltransferase, gene xpt (ACICU_03231), UniProt B2HZ61, EC 2.4.2.22
  XMP + diphosphate = xanthine + 5-phospho-alpha-D-ribose 1-diphosphate [RHEA:10800]
  Location: Cytoplasm
  Function: Converts the preformed base xanthine, a product of nucleic acid breakdown, to xanthosine 5'-monophosphate (XMP), so it can be reused for RNA or DNA synthesis.
  Evidence for the pathway: by sequence model
